Drug: Rontalizumab (USAN/INN)
KEGG drug D09662

Properties:
Formula: C6486H9990N1722O2026S44
Exact mass: 145825.9337
Mol weight: 145915.98
Type: Peptide Monoclonal antibody
Sequence: (Heavy chain) EVQLVESGGG LVQPGGSLRL SCATSGYTFT EYIIHWVRQA PGKGLEWVAS INPDYDITNY NQRFKGRFTI SLDKSKRTAY LQMNSLRAED TAVYYCASWI SDFFDYWGQG TLVTVSSAST KGPSVFPLAP SSKSTSGGTA ALGCLVKDYF PEPVTVSWNS GALTSGVHTF PAVLQSSGLY SLSSVVTVPS SSLGTQTYIC NVNHKPSNTK VDKKVEPKSC DKTHTCPPCP APELLGGPSV FLFPPKPKDT LMISRTPEVT CVVVDVSHED PEVKFNWYVD GVEVHNAKTK PREEQYNSTY RVVSVLTVLH QDWLNGKEYK CKVSNKALPA PIEKTISKAK GQPREPQVYT LPPSREEMTK NQVSLTCLVK GFYPSDIAVE WESNGQPENN YKTTPPVLDS DGSFFLYSKL TVDKSRWQQG NVFSCSVMHE ALHNHYTQKS LSLSPGK (Light chain) DIQMTQSPSS LSASVGDRVT ITCRASQSVS TSSYSYMHWY QQKPGKAPKV LISYASNLES GVPSRFSGSG SGTDFTLTIS SLQPEDFATY YCQHSWGIPR TFGQGTKVEI KRTVAAPSVF IFPPSDEQLK SGTASVVCLL NNFYPREAKV QWKVDNALQS GNSQESVTEQ DSKDSTYSLS STLTLSKADY EKHKVYACEV THQGLSSPVT KSFNRGEC (Disulfide bridge: H22-H96, H144-H200, H261-H321, H367-H425, H226-H'226, H229-H'229, L23-L92, L138-L198, H220-L218)

Efficacy:
Immunosuppressant, Anti-IFN-alpha antibody

Classification:
Target-based classification of drugs > Signaling molecules and receptors > Cytokines > Interferons > IFNA

Comment:
Treatment of systemic lupus erythematosus (SLE)

Cross-references:
CAS: 948570-30-7
PubChem: 124490402
